Possible Homo sapiens genes, matched automatically to the figure's text: AKT2, AKT1, CXCR4, AKT3, NRF1

Caption: Model depicting the proposed US27 pathway for activation of ARE gene transcription. US27 signals constitutively through Gβγ and PI3K to activate NRF-1 and promote its translocation to the nucleus, where expression of ARE-regulated genes, such as CXCR4, is enhanced.
Paper: The Human Cytomegalovirus US27 Gene Product Constitutively Activates Antioxidant Response Element-Mediated Transcription through Gβγ, Phosphoinositide 3-Kinase, and Nuclear Respiratory Factor 1. Jordan M. Boeck, et al. J Virol. 2018 Dec 1;92(23):e00644-18. PMC6232467, F13
Pathway figure: Model depicting the proposed US27 pathway for activation of ARE gene transcription
